Oxidants
Mus musculus, Comparative Toxicogenomics Database, MeSH D016877

Interactions in context:
- MT1 gene affects the abundance of Oxidants (PMID 19576872)
